deferrioxamine G (cpd23158) in ModelSEED biochemistry

formula C27H50N6O10, charge 0, mass 618.0; SMILES [NH3+]CCCCCN(O)C(=O)CCC(=O)NCCCCCN(O)C(=O)CCC(=O)NCCCCCN(O)C(=O)CCC(=O)[O-]; InChIKey MIVGUYBAQIHKPJ-UHFFFAOYSA-N

Synonyms: desferrioxamine G1

MetaCyc CPD-11956

Formed in:
- ATP + 3 3-[(5-aminopentyl)hydroxycarbamoyl] propanoate <=> H2O + PPi + AMP + H+ + deferrioxamine G (rxn21296)
- ATP + 3 3-[(5-aminopentyl)hydroxycarbamoyl] propanoate <=> H2O + ADP + Phosphate + H+ + deferrioxamine G (rxn21300)
Consumed in:
- ATP + deferrioxamine G => PPi + AMP + H+ + deferrioxamine E (rxn21297, EC 6.3.3.-)